A lipid-related gene of Rattus norvegicus (LIPID MAPS Proteome Database).

EC Number: 3.1.4.12
Biophysicochemical Properties: pH dependence: Optimum pH is 9.0. ;
Catalytic Activity: Sphingomyelin + H(2)O = N-acylsphingosine + phosphocholine.
Function: Converts sphingomyelin to ceramide. Also has phospholipase C activity toward palmitoyl lyso-phosphocholine. Does not appear to have nucleotide pyrophosphatase activity.
Ptm: N-glycosylated; required for activity and transport to the plasma membrane
Similarity: Belongs to the nucleotide pyrophosphatase/phosphodiesterase family
Subcellular Location: Membrane ; Single-pass type I membrane protein . Note=Localized at the surface of the microvillar membrane in small intestine enterocytes, and in endosome-like structures situated beneath the microvillar membrane, and in Golgi complex
Tissue Specificity: Highly expressed in the jejunum
KEGG pathways: Metabolic pathways; Sphingolipid metabolism
GO function: sphingomyelin phosphodiesterase activity (IEA)
GO component: integral component of membrane (IEA)
Domains: Alkaline phosphatase-like, alpha/beta/alpha; Alkaline-phosphatase-like, core domain; Ectonucleotide pyrophosphatase/phosphodiesterase family; Type I phosphodiesterase/nucleotide pyrophosphatase/phosphate transferase

Together, these records describe Enpp7, ectonucleotide pyrophosphatase/phosphodiesterase 7 (Rattus norvegicus).